ASRGL1
Organism: Homo sapiens
Identifier: Q7L266
Protein name: Isoaspartyl peptidase/L-asparaginase

Regulation collected from pathway and interaction resources:
- AR (Androgen receptor) regulates transcription of ASRGL1 [HTRIdb; PMID 20610535]

Intercellular roles and location: intracellular, ligand